Organism: Homo sapiens
Source: OmniPath curated transcription factor targets

Targets, with the resources that list them (4):
- CDKN1A (cyclin dependent kinase inhibitor 1A): CollecTRI, DoRothEA, ExTRI, GEREDB, SIGNOR, TRRUST; PMID 17630961, 18444963, 18829543, 20624445, 25211658
- CDKN2A (cyclin dependent kinase inhibitor 2A): CollecTRI, DoRothEA, ExTRI, GEREDB, NTNU.Curated, SIGNOR, TRRUST; PMID 11748239, 15300007, 15781639, 17265068, 17630961, 18025091, 18245468, 18356246 and 3 more
- NANOGP1 (Nanog homeobox pseudogene 1): KEGG
- NANOGP8 (Nanog homeobox retrogene P8): KEGG

Transcription factor: TBX3 (T-box transcription factor 3)
